Pathway: S-adenosyl-L-methionine biosynthesis
Organism: Bifidobacterium adolescentis (strain ATCC 15703 / DSM 20083 / NCTC 11814 / E194a)

Class: Amino-acid biosynthesis

Sub-pathway: S-adenosyl-L-methionine from L-methionine
Step 1 of 1: S-adenosylmethionine synthase, gene metK (BAD_0541), UniProt A1A0T9, EC 2.5.1.6
  L-methionine + ATP + H2O = S-adenosyl-L-methionine + phosphate + diphosphate [RHEA:21080]
  Cofactors: Mg(2+), K(+)
  Location: Cytoplasm
  Evidence for the pathway: by sequence model
